Organism: Xenopus laevis (African clawed frog)

Member: Acetyl-CoA acetyltransferase A, mitochondrial, gene acat1-a, UniProt Q6NU46, EC 2.3.1.9
  2 acetyl-CoA <=> acetoacetyl-CoA + CoA [RHEA:21036]
  propanoyl-CoA + acetyl-CoA <=> 2-methyl-3-oxobutanoyl-CoA + CoA [RHEA:30719]
  Location: Mitochondrion
  Function: This is one of the enzymes that catalyzes the last step of the mitochondrial beta-oxidation pathway, an aerobic process breaking down fatty acids into acetyl-CoA. Using free coenzyme A/CoA, catalyzes the thiolytic cleavage of medium- to long-chain 3-oxoacyl-CoAs into acetyl-CoA and a fatty acyl-CoA shortened by two carbon atoms. The activity of the enzyme is reversible and it can also catalyze the condensation of two acetyl-CoA molecules into acetoacetyl-CoA. Thereby, it plays a major role in ketone body metabolism.
  Evidence for the pathway: by similarity
Member: Acetyl-CoA acetyltransferase B, mitochondrial, gene acat1-b, UniProt Q6GN02, EC 2.3.1.9
  2 acetyl-CoA <=> acetoacetyl-CoA + CoA [RHEA:21036]
  propanoyl-CoA + acetyl-CoA <=> 2-methyl-3-oxobutanoyl-CoA + CoA [RHEA:30719]
  Location: Mitochondrion
  Function: This is one of the enzymes that catalyzes the last step of the mitochondrial beta-oxidation pathway, an aerobic process breaking down fatty acids into acetyl-CoA. Using free coenzyme A/CoA, catalyzes the thiolytic cleavage of medium- to long-chain 3-oxoacyl-CoAs into acetyl-CoA and a fatty acyl-CoA shortened by two carbon atoms. The activity of the enzyme is reversible and it can also catalyze the condensation of two acetyl-CoA molecules into acetoacetyl-CoA. Thereby, it plays a major role in ketone body metabolism.
  Evidence for the pathway: by similarity
Member: Carnitine O-palmitoyltransferase 2, mitochondrial, gene cpt2, UniProt Q7ZXE1, EC 2.3.1.21
  O-hexadecanoyl-(R)-carnitine + CoA => (R)-carnitine + hexadecanoyl-CoA [RHEA:12661]
  octanoyl-CoA + (R)-carnitine = O-octanoyl-(R)-carnitine + CoA [RHEA:17177]
  decanoyl-CoA + (R)-carnitine = O-decanoyl-(R)-carnitine + CoA [RHEA:44828]
  dodecanoyl-CoA + (R)-carnitine = O-dodecanoyl-R-carnitine + CoA [RHEA:40279]
  tetradecanoyl-CoA + (R)-carnitine = O-tetradecanoyl-(R)-carnitine + CoA [RHEA:44832]
  (R)-carnitine + octadecanoyl-CoA = O-octadecanoyl-(R)-carnitine + CoA [RHEA:44840]
  eicosanoyl-CoA + (R)-carnitine = O-eicosanoyl-(R)-carnitine + CoA [RHEA:44844]
  (9Z)-tetradecenoyl-CoA + (R)-carnitine = O-(9Z)-tetradecenoyl-(R)-carnitine + CoA [RHEA:44848]
  (5Z)-tetradecenoyl-CoA + (R)-carnitine = O-(5Z)-tetradecenoyl-(R)-carnitine + CoA [RHEA:44852]
  (R)-carnitine + (9Z)-octadecenoyl-CoA = O-(9Z)-octadecenoyl-(R)-carnitine + CoA [RHEA:44856]
  4,8-dimethylnonanoyl-CoA + (R)-carnitine = O-4,8-dimethylnonanoyl-(R)-carnitine + CoA [RHEA:44860]
  Location: Mitochondrion inner membrane; Peripheral membrane protein; Matrix side
  Evidence for the pathway: by similarity

Pathway: fatty acid beta-oxidation (lipid metabolism) in Xenopus laevis (African clawed frog).
